Organism: Pseudomonas aeruginosa PAO1
Location: Cytoplasmic
General function: DNA metabolic process, DNA repair
Specific function: nucleic acid binding, exodeoxyribonuclease activity, exodeoxyribonuclease I activity

Protein: exodeoxyribonuclease I exonuclease I, dRpase; DNA deoxyribophosphodiesterase (sbcB, PA4316)